hsa-miR-766-3p
Mus musculus, miRTarBase

Content: experimentally tested microRNA to target interactions; genes are those of the organism named

Weak evidence from HITS-CLIP聽, PMID 24038734 (1):
- Ing5 (inhibitor of growth family, member 5)
